Caption: Proposed curvulamine (1) biosynthetic pathway based on gene mutation, heterologous expression, and enzymatic assay. CuaB, a bifunctional aminotransferase, catalyzes the formation of both C−C (via Claisen condensation) and C−O bonds in the presence of O2.
Paper: Pyridoxal-5′-phosphate–dependent bifunctional enzyme catalyzed biosynthesis of indolizidine alkaloids in fungi. Guang Zhi Dai, et al. Proc Natl Acad Sci U S A. 2020 Jan 14;117(2):1174-1180. PMC6969511, F3
Pathway figure: Proposed curvulamine (1) biosynthetic pathway based on gene mutation, heterologous expression, and enzymatic assay
